Source: MiMeDB, the Microbial Metabolites Database

## Reactions (main precursor => main product)
Uridine triphosphate => Uridine diphosphate glucose; enzyme: UTP--glucose-1-phosphate uridylyltransferase; found in 1 microbe, among them Escherichia coli; source PathBank
Galactose 1-phosphate => Uridine diphosphategalactose; enzyme: Galactose-1-phosphate uridylyltransferase; found in 1 microbe, among them Escherichia coli; source PathBank
Glucose 1-phosphate => Galactose 1-phosphate; enzyme: Galactose-1-phosphate uridylyltransferase; found in 1 microbe, among them Escherichia coli; source PathBank
Galactose 1-phosphate => Uridine diphosphategalactose; enzyme: Galactose-1-phosphate uridylyltransferase; found in 1 microbe; source PathBank
Uridine triphosphate => Uridine 5'-diphosphate; enzyme: UTP--glucose-1-phosphate uridylyltransferase; found in 1 microbe; source PathBank
Uridine diphosphategalactose => Galactose 1-phosphate; enzyme: Galactose-1-phosphate uridylyltransferase; found in 1 microbe
Uridine triphosphate => Uridine diphosphate glucose; enzyme: Probable UTP--glucose-1-phosphate uridylyltransferase; found in 1 microbe; source PathBank
Uridine triphosphate => diphosphate; enzyme: Bifunctional uridylyltransferase/uridylyl-removing enzyme; found in 188 microbes, among them Escherichia coli, Yersinia enterocolitica, Neisseria meningitidis, Burkholderia mallei, Acinetobacter baumannii, Burkholderia pseudomallei, Burkholderia vietnamiensis, Yersinia pestis, Stutzerimonas stutzeri, mendocina, Bradyrhizobium sp. ORS278, Bradyrhizobium sp. BTAi1, Legionella pneumophila, Mycobacterium tuberculosis, Haemophilus influenzae, Brucella ovis, Pseudomonas putida, Psychrobacter sp. PRwf-1, Sinorhizobium medicae, Pseudomonas aeruginosa, Ochrobactrum anthropi, pseudotuberculosis, Cronobacter sakazakii, Vibrio campbellii, Citrobacter koseri, Serratia proteamaculans, Salmonella enterica, Brucella suis, Xanthomonas campestris, Burkholderia cenocepacia, Burkholderia ambifaria, Brucella abortus, Shigella boydii, Phenylobacterium zucineum, Neisseria gonorrhoeae, Vibrio fischeri, Escherichia fergusonii, Vibrio splendidus, Caulobacter crescentus, Agrobacterium vitis, Brucella melitensis, Azotobacter vinelandii, Pseudomonas fluorescens, Pectobacterium carotovorum, Streptomyces coelicolor, Klebsiella oxytoca, Sinorhizobium meliloti, Rhodopseudomonas palustris, Shigella flexneri, Pseudomonas entomophila, Cupriavidus metallidurans, Psychrobacter cryohalolentis, Nitrobacter hamburgensis, Novosphingobium aromaticivorans, avium, Erythrobacter litoralis, Sodalis glossinidius, Xanthomonas oryzae, Rhodospirillum rubrum, Burkholderia thailandensis, Nitrosospira multiformis, Thiomicrospira crunogena, Shigella dysenteriae, Burkholderia sp. 383, Pseudoalteromonas haloplanktis, Rhodobacter sphaeroides, Nitrosococcus oceani, Thiobacillus denitrificans, Nitrobacter winogradskyi, Shigella sonnei, Ralstonia eutropha, Dechloromonas aromatica, psychrerythraea, Pseudomonas syringae, Psychrobacter arcticus, Rhizobium tropici, Gluconobacter oxydans, Ruegeria pomeroyi, Zymomonas mobilis, Aromatoleum aromaticum, Idiomarina loihiensis, Methylococcus capsulatus, succiniciproducens, Pectobacterium atrosepticum, Acinetobacter sp. ADP1, Photobacterium profundum, Vibrio vulnificus, Photorhabdus luminescens, Chromobacterium violaceum, Bordetella pertussis, Bordetella parapertussis, Bordetella bronchiseptica, Vibrio parahaemolyticus, Bradyrhizobium japonicum, Shewanella oneidensis; source RHEA
Uridine triphosphate => diphosphate; enzyme: Terminal uridylyltransferase cid1; found in 1 microbe, among them Schizosaccharomyces pombe; source RHEA

Reaction type: Transfer of an uridylyl group